# outer membrane porin protein LC
KEGG ortholog K16076
Symbol: nmpC, ompD

## Functional classification
- KEGG Orthology (KO) > Brite Hierarchies > Protein families: signaling and cellular processes > Transporters
- Transporters > Other transporters > Pores ion channels

## Cross-references
- COG: COG3203
- TC: 1.B.1.1.4 1.B.1.1.5

## References
- Nguyen TX et al. Phylogenetic analysis of general bacterial porins: a phylogenomic case study. J Mol Microbiol Biotechnol 11:291-301 (2006) doi:10.1159/000095631
- Blasband AJ et al. Structure of the lc and nmpC outer membrane porin protein genes of lambdoid bacteriophage. J Biol Chem 261:12723-32 (1986) PMID:3017988
- Hu WS et al. The expression levels of outer membrane proteins STM1530 and OmpD, which are influenced by the CpxAR and BaeSR two-component systems, play important roles in the ceftriaxone resistance of Salmonella enterica serovar Typhimurium. Antimicrob Agents Chemother 55:3829-37 (2011) doi:10.1128/AAC.00216-11
